Automatic matches of the figure's words to Homo sapiens gene names (unchecked): MTOR, CDH1, CDH2

Caption: Bufalin inhibited hepatocellular carcinoma invasion and metastasis by inhibiting the EMT and angiogenesis. The antimetastasis effect of bufalin occurs mainly through the downregulation of HIF-1α by the inhibition of the PI3K/Akt/mTOR signaling pathway in HCC. This study indicates that HIF-1α can be a potential anti-cancer target for bufalin.
Paper: Bufalin suppresses hepatocellular carcinoma invasion and metastasis by targeting HIF-1α via the PI3K/AKT/mTOR pathway. Haiyong Wang, et al. Oncotarget. 2016 Apr 12;7(15):20193-20208. PMC4991447, F9
Pathway figure: Bufalin suppresses hepatocellular carcinoma invasion and metastasis by targeting HIF-1A via the PI3K/AKT/mTOR pathway
